13,14-dihydro-15-ketoprostaglandin E1
Homo sapiens, Comparative Toxicogenomics Database, MeSH C036808

Interactions in context:
- PTGR1 protein results in increased abundance of 13,14-dihydro-15-ketoprostaglandin E1 (PMID 25619643)
- [PTGR1 protein results in increased metabolism of 15-ketoprostaglandin E] which results in increased abundance of 13,14-dihydro-15-ketoprostaglandin E1 (PMID 25619643)
